RHEA:87387: butylmalonyl-CoA + NADP(+) = (2E)-hexenoyl-CoA + CO2 + NADPH

Participants:
- butylmalonyl-CoA [butylmalonyl-CoA(5-)]: CHEBI:747725; formula C28H41N7O19P3S, charge -5
- NADP(+) [NADP(3−)]: CHEBI:58349; formula C21H25N7O17P3, charge -3; SMILES NC(=O)c1ccc[n+]([C@@H]2O[C@H](COP(=O)([O-])OP(=O)([O-])OC[C@H]3O[C@@H](n4cnc5c(N)ncnc54)[C@H](OP(=O)([O-])[O-])[C@@H]3O)[C@@H](O)[C@H]2O)c1
- (2E)-hexenoyl-CoA [trans-hex-2-enoyl-CoA(4−)]: CHEBI:62077; formula C27H40N7O17P3S, charge -4; SMILES CCC/C=C/C(=O)SCCNC(=O)CCNC(=O)[C@H](O)C(C)(C)COP(=O)([O-])OP(=O)([O-])OC[C@H]1O[C@@H](n2cnc3c(N)ncnc32)[C@H](O)[C@@H]1OP(=O)([O-])[O-]
- CO2 [carbon dioxide]: CHEBI:16526; formula CO2, charge 0; SMILES O=C=O
- NADPH [NADPH(4−)]: CHEBI:57783; formula C21H26N7O17P3, charge -4; SMILES NC(=O)C1=CN([C@@H]2O[C@H](COP(=O)([O-])OP(=O)([O-])OC[C@H]3O[C@@H](n4cnc5c(N)ncnc54)[C@H](OP(=O)([O-])[O-])[C@@H]3O)[C@@H](O)[C@H]2O)C=CC1
Status: approved, chemically balanced.
Cross-references: MetaCyc RXN-23209
Specific form of: a 2-carboxyacyl-CoA + NADP(+) = a (2E)-enoyl-CoA + CO2 + NADPH (RHEA:87379)

Literature: PMID:26378232, PMID:22971101
